Relations of Homo sapiens 5beta-cholestan-3-one in HumanCyc, through Pathway Commons
These relations were computed from reaction records, so a cited paper may support only one of the underlying steps.

5beta-cholestan-3-one is used to produce cholest-4-en-3-one.